Malonyl-CoA biosynthesis in Pseudomonas putida (strain ATCC 700007 / DSM 6899 / JCM 31910 / BCRC 17059 / LMG 24140 / F1)

Class: Lipid metabolism

Sub-pathway: malonyl-CoA from acetyl-CoA
Step 1 of 1: Acetyl-coenzyme A carboxylase carboxyl transferase subunit beta, gene accD (Pput_3765), UniProt A5W6X9, EC 2.1.3.15
  N(6)-carboxybiotinyl-L-lysyl-[protein] + acetyl-CoA = N(6)-biotinyl-L-lysyl-[protein] + malonyl-CoA [RHEA:54728]
  Cofactors: Zn(2+)
  Location: Cytoplasm
  Function: Component of the acetyl coenzyme A carboxylase (ACC) complex. Biotin carboxylase (BC) catalyzes the carboxylation of biotin on its carrier protein (BCCP) and then the CO(2) group is transferred by the transcarboxylase to acetyl-CoA to form malonyl-CoA.
  Evidence for the pathway: by sequence model
